MNXR135377: R04973

Reaction: AH2 (MNXM1102421) + coproporphyrin I (MNXM167473) = coproporphyrinogen I (MNXM1322) + A (MNXM35)
Not balanced or not checked.
Compounds:
- AH2 (MNXM1102421; seedM:cpd11610)
- coproporphyrin I (MNXM167473; chebi:167478), C36H34N4O8, charge -4, SMILES CC1=C2/C=C3\N=C(/C=C4\N/C(=C\C5=N/C(=C\C(=C1CCC(=O)[O-])N2)C(C)=C5CCC(=O)[O-])C(C)=C4CCC(=O)[O-])C(C)=C3CCC(=O)[O-]
- coproporphyrinogen I (MNXM1322; chebi:62631), C36H40N4O8, charge -4, SMILES CC1=C2CC3=C(CCC(=O)[O-])C(C)=C(CC4=C(CCC(=O)[O-])C(C)=C(CC5=C(CCC(=O)[O-])C(C)=C(CC(=C1CCC(=O)[O-])N2)N5)N4)N3
- A (MNXM35; chebi:13193), H4*, charge 0, SMILES [H][*]([H])([H])[H]

The same reaction in each source database:
- ModelSEED rxn06827 (R04973): CoproporphyrinogenI + A = 6 H+ + Coproporphyrin I + AH2
